Equation: 8-oxo-GTP + H2O = 8-oxo-GDP + phosphate + H(+)
Participants:
- 8-oxo-GTP [8-oxo-GTP(4−)]: CHEBI:143553; formula C10H12N5O15P3, charge -4; SMILES Nc1nc2c([nH]c(=O)n2[C@@H]2O[C@H](COP(=O)([O-])OP(=O)([O-])OP(=O)([O-])[O-])[C@@H](O)[C@H]2O)c(=O)[nH]1
- H2O [water]: CHEBI:15377; formula H2O, charge 0; SMILES O
- 8-oxo-GDP [8-oxo-GDP(3−)]: CHEBI:143554; formula C10H12N5O12P2, charge -3; SMILES Nc1nc2c([nH]c(=O)n2[C@@H]2O[C@H](COP(=O)([O-])OP(=O)([O-])[O-])[C@@H](O)[C@H]2O)c(=O)[nH]1
- phosphate [hydrogenphosphate]: CHEBI:43474; formula HO4P, charge -2; SMILES O=P([O-])([O-])O
- H(+) [hydron]: CHEBI:15378; formula H, charge 1; SMILES [H+]
Reaction SMILES (left to right): N/C1=N/C2=C(NC(=O)N2[C@@H]2O[C@H](COP(=O)([O-])OP(=O)([O-])OP(=O)([O-])[O-])[C@@H](O)[C@H]2O)C(=O)N1.[H]O[H]>>N/C1=N/C2=C(NC(=O)N2[C@@H]2O[C@H](COP(=O)([O-])OP(=O)([O-])[O-])[C@@H](O)[C@H]2O)C(=O)N1.O=P([O-])([O-])O.[H+]
Status: approved, chemically balanced.

Enzymes curated in Swiss-Prot (4 proteins, 4 organisms):
- Deinococcus radiodurans (strain ATCC 13939 / DSM 20539 / JCM 16871 / CCUG 27074 / LMG 4051 / NBRC 15346 / NCIMB 9279 / VKM B-1422 / R1): DR_1025 (Q9RVK2; experimental; PMID:23481913)
- Mycobacterium tuberculosis (strain ATCC 25618 / H37Rv): mutT1 (P9WIY3; experimental; PMID:23463507)
- Mycolicibacterium smegmatis (strain ATCC 700084 / mc(2)155) (Mycobacterium smegmatis): mutT1 (A0QUZ2; experimental; PMID:28375146)
- Mycobacterium tuberculosis (strain CDC 1551 / Oshkosh): mutT1 (P9WIY2; by similarity)

Literature: PMID:23463507

Enzyme classification: EC 3.6.1.69, 8-oxo-(d)GTP phosphatase
Gene Ontology function: GO:0008413 8-oxo-7,8-dihydroguanosine triphosphate pyrophosphatase activity
Cross-references: MetaCyc RXN-20667; KEGG R12532
Rhea entry RHEA:60032.
